Reaction: H(+) + (R)-pulegone + O2 + NADPH = NADP(+) + (R)-menthofuran + 2 H2O
Mass and charge balanced.

The same reaction in each source database:
- ModelSEED: NADPH + O2 + H+ + Pulegone = 2 H2O + NADP + (+)-Menthofuran

Names: (+)-pulegone,NADPH:oxygen oxidoreductase (9-hydroxylating); (+)-MFS; (+)-menthofuran synthase; (+)-pulegone 9-hydroxylase; R08923; cytochrome P450 menthofuran synthase; menthofuran synthase
EC numbers: 1.14.13.104 (Transferred entry: 1.14.14.143)
Source identifiers: ModelSEED rxn14129
MetaNetX MNXR150453
